Pathway figure: Regulation of IL-33/ST2 pathway by sST2, IL-33 neutralizing antibodies, and GSK3Beta-regulated ubiquitin-proteasome system
Paper: Interleukin-33 and its Receptor in Pulmonary Inflammatory Diseases. Jing Zhao, et al. Crit Rev Immunol. ;35(6):451-461. PMC5836295, F1
Candidate Homo sapiens genes, from OCR of the figure and alias matching: IL33, FBXL19, GSK3B

Caption: Regulation of IL-33/ST2 pathway by sST2, IL-33 neutralizing antibodies, and GSK3β-regulated ubiquitin-proteasome system. Administration of sST2 or IL-33 antibody (Ab) targets extracellular IL-33 to prevent IL-33/ST2L interaction. FBXL19 and GSK3β regulate ST2L stability and internalization, thus reducing IL-33/ST2L downstream signaling. Targeting IL-33/ST2 pathway is a potential therapeutic strategy for treating pulmonary inflammatory diseases.
